Protoporphyrin-IX biosynthesis in Yersinia pestis bv. Antiqua (strain Angola)

Class: Porphyrin-containing compound metabolism

Sub-pathway: 5-aminolevulinate from L-glutamyl-tRNA(Glu)
Step 1 of 2: Glutamyl-tRNA reductase, gene hemA (YpAngola_A2461), UniProt A9QZ09, EC 1.2.1.70
  (S)-4-amino-5-oxopentanoate + tRNA(Glu) + NADP(+) = L-glutamyl-tRNA(Glu) + NADPH + H(+) [RHEA:12344]
  Function: Catalyzes the NADPH-dependent reduction of glutamyl-tRNA(Glu) to glutamate 1-semialdehyde (GSA).
  Evidence for the pathway: by sequence model
Step 2 of 2: Glutamate-1-semialdehyde 2,1-aminomutase, gene hemL (YpAngola_A0995), UniProt A9R1E6, EC 5.4.3.8
  (S)-4-amino-5-oxopentanoate = 5-aminolevulinate [RHEA:14265]
  Cofactors: pyridoxal 5'-phosphate
  Location: Cytoplasm
  Evidence for the pathway: by sequence model

Sub-pathway: coproporphyrinogen-III from 5-aminolevulinate
Step 2 of 4: Porphobilinogen deaminase, gene hemC (YpAngola_A0536), UniProt A9R8K0, EC 2.5.1.61
  4 porphobilinogen + H2O = hydroxymethylbilane + 4 NH4(+) [RHEA:13185]
  Cofactors: dipyrromethane
  Evidence for the pathway: by sequence model
Step 4 of 4: Uroporphyrinogen decarboxylase, gene hemE (YpAngola_A0459), UniProt A9R8D5, EC 4.1.1.37
  uroporphyrinogen III + 4 H(+) = coproporphyrinogen III + 4 CO2 [RHEA:19865]
  Location: Cytoplasm
  Evidence for the pathway: by sequence model

Sub-pathway: protoporphyrinogen-IX from coproporphyrinogen-III (O2 route)
Step 1 of 1: Oxygen-dependent coproporphyrinogen-III oxidase, gene hemF (YpAngola_A2784), UniProt A9QZK6, EC 1.3.3.3
  coproporphyrinogen III + O2 + 2 H(+) = protoporphyrinogen IX + 2 CO2 + 2 H2O [RHEA:18257]
  Cofactors: a divalent metal cation
  Location: Cytoplasm
  Function: Involved in the heme biosynthesis. Catalyzes the aerobic oxidative decarboxylation of propionate groups of rings A and B of coproporphyrinogen-III to yield the vinyl groups in protoporphyrinogen-IX.
  Evidence for the pathway: by sequence model
